Galactose metabolism in Canis lupus familiaris (Dog) (Canis familiaris)

Class: Carbohydrate metabolism

Member: Galactokinase, gene GALK1, UniProt Q9GKK4, EC 2.7.1.6
  alpha-D-galactose + ATP => alpha-D-galactose 1-phosphate + ADP + H(+) [RHEA:13553]
  Function: Catalyzes the transfer of a phosphate from ATP to alpha-D-galactose and participates in the first committed step in the catabolism of galactose.
  Evidence for the pathway: by similarity
